(2E,19Z,22Z,25Z,28Z,31Z)-tetratriacontahexaenoyl-CoA (cpd40740) in ModelSEED biochemistry

formula C55H86N7O17P3S, charge -4; SMILES CC/C=C\C/C=C\C/C=C\C/C=C\C/C=C\CCCCCCCCCCCCCCC/C=C/C(=O)SCCNC(=O)CCNC(=O)[C@H](O)C(C)(C)COP(=O)([O-])OP(=O)([O-])OC[C@H]1O[C@@H](n2cnc3c(N)ncnc32)[C@H](O)[C@@H]1OP(=O)([O-])[O-]; InChIKey NPZZFOOSWPVLIC-AJNZEXSOSA-J

Synonyms: (2E,19Z,22Z,25Z,28Z,31Z)-tetratriacontahexaenoyl-coenzyme A(4-); 2trans,19cis,22cis,25cis,28cis,31cis-tetratriacontahexaenoyl-CoA(4-); 3'-phosphonatoadenosine 5'-{3-[(3R)-3-hydroxy-4-({3-[(2-{[(2E,19Z,22Z,25Z,28Z,31Z)-tetratriaconta-2,19,22,25,28,31-hexaenoyl]sulfanyl}ethyl)amino]-3-oxopropyl}amino)-2,2-dimethyl-4-oxobutyl] diphosphate}

ChEBI 76476

Formed in:
- (3R)-hydroxy-(19Z,22Z,25Z,28Z,31Z)-tetratriacontapentaenoyl-CoA <=> H2O + (2E,19Z,22Z,25Z,28Z,31Z)-tetratriacontahexaenoyl-CoA (rxn51004)
Consumed in:
- NADPH + H+ + (2E,19Z,22Z,25Z,28Z,31Z)-tetratriacontahexaenoyl-CoA => NADP + (19Z,22Z,25Z,28Z,31Z)-tetratriacontapentaenoyl-CoA (rxn51005)